# cg1218 regulon

Organism: Corynebacterium glutamicum ATCC 13032
Source: CoryneRegNet 7

Repressed targets (4):
Operon starting at cg1218
  - nadA (cg1216): experimental + predicted, PMID 18276643, 20601509, 22301909
  - nadC (cg1215): experimental + predicted, PMID 18276643, 20601509, 22301909
  - cg1218: site ttagagtcaaagtgactgtaa and ttaaagtcagattgaccctaa, experimental + predicted, PMID 18276643, 20601509, 22301909
  - cg1214: experimental + predicted, PMID 18276643, 20601509, 22301909
